Curated chemical-gene interactions, Comparative Toxicogenomics Database
Organism: Homo sapiens

The compound metabolite results in decreased activity of protein:
- CYP3A4 (PMID 18095656)

Interactions in context:
- CYP3A4 protein results in increased metabolism of the compound (PMID 18095656)

Compound: SPD-304 (MeSH C527814)
